EC 1.13.11.90: [1-hydroxy-2-(trimethylamino)ethyl]phosphonate dioxygenase (glycine-betaine-forming) (BRENDA)
Reaction: [(1R)-1-hydroxy-2-(trimethylamino)ethyl]phosphonate + O2 = glycine betaine + phosphate
Class: Oxidoreductases > Acting on single donors with incorporation of molecular oxygen (oxygenases) > With incorporation of two atoms of oxygen
Synonyms: tmpB
MetaCyc pathways: (2-trimethylamino)ethylphosphonate degradation

Protein in Leisingera caerulea: tmpB (A0A4V8H040) [Rajakovich 2019]
Natural substrates and products in Leisingera caerulea: [(1R)-1-hydroxy-2-(trimethylamino)ethyl]phosphonate + O2 -> glycine betaine + phosphate [Rajakovich 2019]
Metals and ions in Leisingera caerulea: Iron (the enzyme uses a mixed-valent diiron cofactor) [Rajakovich 2019]
Crystal structure in Leisingera caerulea: in complex with Fe2+ and [(1R)-1-hydroxy-2-(trimethylamino)ethyl]phosphonate, hanging drop vapor diffusion method, using 0.2 M CaCl2, 0.1 M sodium HEPES (pH 7.5), and 27-33% polyethylene glycol 4000 [Rajakovich 2019]
Cloning in Leisingera caerulea: expressed in Escherichia coli BL21(DE3) cells [Rajakovich 2019]
Purification in Leisingera caerulea: Ni-NTA column chromatography and Sephadex S-200 gel filtration [Rajakovich 2019]
Names used in Leisingera caerulea: tmpB [Rajakovich 2019]

References:
[Rajakovich 2019] Rajakovich, L.; Pandelia, M.; Mitchell, A.; Chang, W.; Zhang, B.; Boal, A.; Krebs, C.; Bollinger, J. A new microbial pathway for organophosphonate degradation catalyzed by two previously misannotated non-heme-iron oxygenases (2019), Biochemistry, 58, 1627-1647 .